Organism: Rattus norvegicus (Rat)

Member: Sulfite oxidase, mitochondrial, gene Suox, UniProt Q07116, EC 1.8.3.1, 1.7.-.-
  sulfite + O2 + H2O => sulfate + H2O2 [RHEA:24600] PMID:8276806
  2 nitrite + AH2 + 2 H(+) => 2 nitric oxide + A + 2 H2O [RHEA:57488]
  Cofactors: heme b, Mo-molybdopterin
  Location: Mitochondrion intermembrane space
  Evidence for the pathway: experimental (PMID:8276806)

Pathway: sulfur metabolism (energy metabolism) in Rattus norvegicus (Rat).
